# ribosome-binding factor A
KEGG ortholog K02834
Symbol: rbfA

## Functional classification
KEGG Orthology (KO) > Brite Hierarchies > Protein families: genetic information processing > Ribosome biogenesis
Ribosome biogenesis > Prokaryotic type > Other maturation factors

## Genes in model organisms
Arabidopsis thaliana (thale cress): AT4G34730
Escherichia coli K-12 MG1655: rbfA
Bacillus subtilis subsp. subtilis 168: rbfA
Oryza sativa japonica (Japanese rice): 4340049
Mycobacterium tuberculosis H37Rv: rbfA
Pseudomonas aeruginosa PAO1: rbfA
Synechocystis sp. PCC 6803: sll0754

## Cross-references
COG: COG0858
